Curated chemical-gene interactions, Comparative Toxicogenomics Database
Organism: Canis lupus familiaris

Effects on cell and tissue processes:
- the compound results in decreased cellular metabolic process, in Hepatocytes, Cells, Cultured (PMID 31066974)
- the compound affects regulation of bile acid metabolic process, in Bile (PMID 28108665)
- the compound affects regulation of bile acid metabolic process, in Serum (PMID 28108665)

Compound: TAK-875 (MeSH C557331)
